MTHFR (Homo sapiens): relations recorded in HumanCyc
The pairs below are inferred automatically from reactions and complexes. Any citations are for those, not for the pair itself.

MTHFR catalyses a step that follows the step catalysed by DMGDH [PMID 2383427, 6180732, 11929966, 29891918].